Anthocyanin biosynthesis in Dianthus caryophyllus (Carnation) (Clove pink)

Class: Pigment biosynthesis

Member: Dihydroflavonol 4-reductase, gene A, UniProt P51104, EC 1.1.1.219, 1.1.1.234
  a (2R,3S,4S)-leucoanthocyanidin + NADP(+) = a (2R,3R)-dihydroflavonol + NADPH + H(+) [RHEA:54444]
  (2S)-flavan-4-ol + NADP(+) = (2S)-flavanone + NADPH + H(+) [RHEA:11228]
  Function: Bifunctional enzyme involved in flavonoid metabolism.
Member: Cyanidin 3-O-glucoside 5-O-glucosyltransferase (acyl-glucose), gene AA5GT, UniProt E3W9M2, EC 2.4.1.299
  cyanidin 3-O-beta-D-glucoside + 1-O-(trans-sinapoyl)-beta-D-glucose = cyanidin 3,5-di-O-beta-D-glucoside + (E)-sinapate [RHEA:35427] PMID:20971893
  Location: Vacuole
  Function: Beta-glycosidase that catalyzes the transfer of glucose moiety to anthocyanidin 3-glucoside at the 5 position. Anthocyanins are ubiquitous colored pigments that are responsible for variations in petal color. Uses acyl-glucoses, but not UDP-glucose, as the glucose donor.
  Evidence for the pathway: experimental (PMID:20971893)
